Curated chemical-gene interactions, Comparative Toxicogenomics Database
Organism: organism not stated

Interactions in context:
- CYP2D6 protein affects the metabolism of the compound (PMID 8885123)
- CYP2D6 protein results in increased metabolism of the compound (PMID 18303146, 21840145)
- [CYP2D6 protein results in increased metabolism of the compound] which results in increased abundance of Desvenlafaxine Succinate (PMID 21840145)
- [[CYP2D6 protein results in increased metabolism of the compound] which results in increased abundance of Desvenlafaxine Succinate] which results in increased abundance of N,O-didesmethylvenlafaxine (PMID 21840145)
- CYP3A4 protein results in increased metabolism of the compound (PMID 21840145)
- [CYP3A4 protein results in increased metabolism of the compound] which results in increased abundance of N-desmethylvenlafaxine (PMID 21840145)
- [[CYP3A4 protein results in increased metabolism of the compound] which results in increased abundance of N-desmethylvenlafaxine] which results in increased abundance of N,O-didesmethylvenlafaxine (PMID 21840145)

Effects on cell and tissue processes:
- the compound results in increased regulation of blood pressure, in Cardiovascular System (PMID 18785947)

Compound: Venlafaxine Hydrochloride (MeSH D000069470)
